Glycan: (Glc)3 (GlcNAc)2 (Man)8 (PP-Dol)1
KEGG glycan G04000

Properties
- Mass: 2190 (PP-Dol)
- Composition: (Glc)3 (GlcNAc)2 (Man)8 (PP-Dol)1

Cross-references
- CCSD
- GlyTouCan: G88998CC
- JCGGDB: JCGG-STR000983
